MNXR157109: Exchange of Sphingomyelin (D18:1/20:1)

Reaction: Sm (D18:1/20:1), Sphingomyelin (MNXM744894) [side 1] = Sm (D18:1/20:1), Sphingomyelin (MNXM744894) [side 2]
Mass and charge balanced. Transport between compartments.

The same reaction in each source database:
- BiGG EX_sphmyln181201_hs_e (Exchange of Sphingomyelin (D18:1/20:1)): Sm (D18:1/20:1), Sphingomyelin [model boundary] = Sm (D18:1/20:1), Sphingomyelin [extracellular]
- BiGG SPHMYLN181201_hs_SECt (Transport of Sphingomyelin (D18:1/20:1)): Sm (D18:1/20:1), Sphingomyelin [extracellular] = Sm (D18:1/20:1), Sphingomyelin [cytosol]
